Positive regulation of insulin secretion 6 (Mouse)
GO-CAM causal activity model. Organism: Mus musculus.
Gene products: Adcy8, Gcg, Glp1r, Gnas, Rap1a, Rap1b, Rapgef4, Rims2

Activities in causal order:
1. receptor ligand activity, enabled by Gcg [PMID 19602537]
   part of: adenylate cyclase-activating G protein-coupled receptor signaling pathway [PMID 18987435]
   directly positively regulates (+) step 2 (Glp1r glucagon-like peptide 1 receptor activity) [PMID 1326760]
2. glucagon-like peptide 1 receptor activity, enabled by Glp1r [PMID 25830090]
   occurs in: plasma membrane [PMID 25830090]
   part of: adenylate cyclase-activating G protein-coupled receptor signaling pathway [PMID 15111503, PMID 25830090]
   directly positively regulates (+) step 3 (Gnas adenylate cyclase activator activity) [PMID 1326760]
3. adenylate cyclase activator activity, enabled by Gnas [PMID 19423757]
   occurs in: plasma membrane [PMID 9016340]
   part of: adenylate cyclase-activating G protein-coupled receptor signaling pathway [PMID 33196462]
   directly positively regulates (+) step 4 (Adcy8 adenylate cyclase activity) [PMID 1326760]
4. adenylate cyclase activity, enabled by Adcy8 [PMID 10864938]
   occurs in: cytosol
   output: 3',5'-cyclic AMP(1-)
   part of: adenylate cyclase-activating G protein-coupled receptor signaling pathway [PMID 21046358]
   directly positively regulates (+) step 7 (Rapgef4 guanyl-nucleotide exchange factor activity); step 5 (Rapgef4 protein-macromolecule adaptor activity)
5. protein-macromolecule adaptor activity, enabled by Rapgef4 [PMID 11056535]
   occurs in: cytosol [PMID 11056535]
   part of: adenylate cyclase-activating G protein-coupled receptor signaling pathway [PMID 11056535]
   small-molecule activator (+): 3',5'-cyclic AMP(1-) [PMID 11056535]
   directly positively regulates (+) step 6 (Rims2 activity) [PMID 11056535]
6. activity of Rims2 [PMID 11598134]
   part of: insulin secretion [PMID 11056535, PMID 11598134]
7. guanyl-nucleotide exchange factor activity, enabled by Rapgef4 [PMID 18040047]
   occurs in: cytosol [PMID 11056535]
   part of: adenylate cyclase-activating G protein-coupled receptor signaling pathway [PMID 11598134, PMID 18040047]
   small-molecule activator (+): 3',5'-cyclic AMP(1-) [PMID 18040047]
   directly positively regulates (+) step 9 (Rap1a G protein activity) [PMID 18040047]; step 8 (Rap1b G protein activity) [PMID 11056535]
8. G protein activity, enabled by Rap1b [PMID 18040047]
   occurs in: dense core granule [PMID 18040047]
   part of: adenylate cyclase-activating G protein-coupled receptor signaling pathway [PMID 18040047]
9. G protein activity, enabled by Rap1a [PMID 18040047]
   occurs in: dense core granule [PMID 18040047]
   part of: adenylate cyclase-activating G protein-coupled receptor signaling pathway [PMID 18040047]
10. adenylate cyclase-activating G protein-coupled receptor signaling pathway
   occurs in: type B pancreatic cell
   positively regulates (+) step 11 (insulin secretion) [PMID 18040047]
11. insulin secretion
   occurs in: type B pancreatic cell